Subunit: ACTL6A
Organism: Homo sapiens

Complexes listed under this subunit:
1. TRRAP-BAF53-HAT complex: ACTL6A, TRRAP [CORUM, Compleat; PMID 11839798]
2. TIP49-TIP48-BAF53 complex: ACTL6A, RUVBL2, RUVBL1 [CORUM, Compleat; PMID 11839798]
3. Brg1-based SWI/SNF complex: ACTL6A, SMARCB1, SMARCC2, SMARCC1 [CORUM, Compleat; PMID 16387653]
4. TIP60 histone acetylase complex: ACTL6A, KAT5, RUVBL2, RUVBL1, TRRAP [CORUM, Compleat; PMID 10966108]
5. c-MYC-ATPase-helicase complex: ACTL6A, MYC, RUVBL2, RUVBL1, TRRAP [CORUM, Compleat; PMID 10882073, 11839798]
6. SWI/SNF complex: ARID1A, ACTL6A, SMARCA4, SMARCB1, ARID2, ARID1B, SMARCC2, SMARCC1, SMARCE1, SMARCD1 [SIGNOR]
7. BAF complex: ARID1A, ACTL6A, SMARCA2, SMARCB1, SMARCC2, SMARCC1, SMARCE1, SMARCD1 [CORUM; PMID 12665591, 8895581]
8. NuA4/Tip60-HAT complex B: ACTL6A, KAT5, EPC1, DMAP1, MORF4L1, RUVBL2, RUVBL1, TRRAP [CORUM, Compleat; PMID 14966270]
9. Brg1-associated complex II: ARID1A, PRMT5, ACTL6A, SMARCA4, SMARCB1, SMARCC2, SMARCC1 [CORUM, Compleat; PMID 11238380]
10. Brm-associated complex: ARID1A, PRMT5, ACTL6A, SMARCA2, SMARCB1, SMARCC2, SMARCC1, SMARCE1, SMARCD1 [CORUM; PMID 11238380]
11. BAF complex: ARID1A, ACTL6A, SMARCA4, SMARCB1, SMARCC2, SMARCC1, SMARCD2, SMARCE1, SMARCD1 [CORUM, Compleat; PMID 11780067]
12. NuA4/Tip60 HAT complex: ACTL6A, KAT5, EP400, BRD8, EPC1, DMAP1, ING3, MORF4L1, RUVBL1, TRRAP [CORUM, Compleat; PMID 16387653]
13. Myog/SWI/SNF complex: ARID1A, ACTL6A, MYOG, SMARCA4, SMARCB1, MEF2D, ARID2, ARID1B, SMARCC2, SMARCC1, SMARCE1, SMARCD1 [SIGNOR]
14. MYOD1/SWI/SNF complex: ARID1A, ACTL6A, MYOD1, PBX1, SMARCA4, SMARCB1, ARID2, ARID1B, SMARCC2, SMARCC1, SMARCE1, SMARCD1 [SIGNOR]
15. DMAP1-associated complex: ACTL6A, VPS72, SRCAP, EP400, BRD8, EPC1, DMAP1, RUVBL2, RUVBL1, TRRAP [CORUM, Compleat; PMID 14966270]
16. Fl-Brg1: ARID1A, PRMT5, ACTL6A, SMARCA4, SMARCB1, TRIP11, SMARCC2, SMARCC1, SMARCE1, SMARCD1 [Compleat; PMID 11238380, 14559996]
17. EBAFb complex: ACTL6A, SMARCA4, MLLT1, SMARCB1, ARID1B, SMARCC2, SMARCC1, SMARCD2, SMARCE1, SMARCD1 [CORUM, Compleat; PMID 12665591]
18. EBAFa complex: ARID1A, ACTL6A, SMARCA4, MLLT1, SMARCB1, SMARCC2, SMARCC1, SMARCD2, SMARCE1, SMARCD1 [CORUM, Compleat; PMID 12665591]
19. BAF complex: ARID1A, ACTL6A, SMARCA2, SMARCA4, SMARCB1, SMARCC2, SMARCC1, SMARCE1, SMARCD1 [CORUM, Compleat; PMID 12665591, 11073988]
20. NuA4: YEATS4, ACTL6A, BRD2, ACTA1, VPS72, KAT5, EP400, ALKBH3, BRD8, EPC1, DMAP1, MRGBP, ING3, MORF4L1, RUVBL2, RUVBL1, TRRAP [SPIKE]
21. npBAF complex: ARID1A, ACTL6A, SMARCA2, SMARCA4, SMARCB1, SMARCD3, SMARCC2, PHF10, SMARCC1, SMARCE1, SMARCD1 [Compleat; PMID 18816825]
22. BRD7-SWI–SNF complex: ARID1A, PRMT5, ACTL6A, SMARCA2, SMARCA4, SMARCC2, PHF10, SMARCC1, SMARCE1, SMARCD1, BRD7 [CORUM; PMID 21447565]
23. RSC complex: ACTL6A, ACTR1B, SMARCA2, SMARCA4, ACTR1A, SMARCB1, SMARCD3, PBRM1, SMARCC2, SMARCC1, SMARCD2, SMARCD1 [Compleat; PMID 8980231]
24. SWI/SNF: ARID1A, ACTL6B, ACTL6A, SMARCA2, SMARCA4, SMARCB1, ARID2, SMARCD3, PBRM1, ARID1B, SMARCC2, SMARCC1, SMARCD2, SMARCE1, SMARCD1 [SPIKE]
25. Brm-associated complex: ARID1A, PRMT5, ACTL6A, SMARCA2, SMARCB1, SMARCD3, SMARCC2, SMARCC1, SMARCD2, SMARCE1, SMARCD1 [Compleat; PMID 11238380]
26. Brg1-associated complex I: ARID1A, PRMT5, ACTL6A, SMARCA4, SMARCB1, SMARCC2, SMARCC1, SMARCE1, SMARCD1 [CORUM, Compleat; PMID 11238380, 14559996]
27. Brg1-associated complex I: ARID1A, PRMT5, ACTL6A, SMARCA4, SMARCB1, SMARCD3, SMARCC2, SMARCC1, SMARCD2, SMARCE1, SMARCD1 [Compleat; PMID 11238380]
28. hINO80: ACTL6A, TFPT, INO80D, NFRKB, INO80C, INO80E, MCRS1, INO80B, ACTR8, ACTR5, INO80, RUVBL2, RUVBL1, UCHL5 [Compleat; PMID 18922472, 16230350]
29. RNA polymerase II complex, chromatin structure modifying: ACTL6A, CCNC, CDK8, SMARCB1, MED21, SMARCC2, SMARCC1, SMARCE1, SMARCD1 [CORUM; PMID 9710619]
30. Ino80 complex: ACTL6A, TFPT, YY1, NFRKB, INO80C, INO80E, MCRS1, INO80B, ACTR8, ACTR5, INO80, RUVBL2, RUVBL1, UCHL5 [Compleat; PMID 18922472, 18026119]
31. BRM-associated complex: ARID1A, PRMT5, ACTL6A, SMARCA2, SMARCB1, SMARCC2, SMARCC1, SMARCD2, SMARCE1, SMARCD1 [CORUM, Compleat; PMID 11238380, 14559996]
32. SWI/SNF complex: YEATS4, ACTL6A, ACTR1B, SMARCA2, SMARCA4, ACTR1A, SMARCB1, ARID5B, SMARCD3, SMARCC2, SMARCC1, SMARCD2, SMARCD1 [Compleat; PMID 15506919]
33. NuA4/Tip60 HAT complex: YEATS4, ACTL6A, EPC2, KAT5, EP400, BRD8, EPC1, MEAF6, DMAP1, ING3, MORF4L1, RUVBL2, RUVBL1, TRRAP [CORUM, Compleat; PMID 16387653]
34. HT_SC_Cluster26: YEATS4, ACTL6A, SP9, ACTR1B, SMARCA2, SMARCA4, ACTR1A, SP3, SMARCB1, ARID5B, SMARCD3, SMARCC2, OSR1, SMARCC1, SMARCD2, SMARCD1 [Compleat]
35. SWI-SNF chromatin remodeling-related-BRCA1 complex: ARID1A, ACTL6A, BRCA1, SMARCA2, SMARCA4, SMARCB1, SMARCC2, SMARCC1, SMARCD2, SMARCE1 [CORUM; PMID 10943845]
36. WINAC complex: ARID1A, ACTL6A, VDR, SMARCA2, SMARCA4, TOP2B, SMARCB1, CHAF1A, SMARCC2, SMARCC1, SMARCE1, SMARCD1, BAZ1B, SUPT16H [CORUM, Compleat; PMID 12837248]
37. NuA4/Tip60-HAT complex A: YEATS4, ACTL6A, EPC2, KAT5, EP400, BRD8, EPC1, MEAF6, DMAP1, MRGBP, ING3, MORF4L1, RUVBL2, RUVBL1, TRRAP [CORUM, Compleat; PMID 14966270]
38. INO80 chromatin remodeling complex: ACTL6A, TCF3, INO80D, NFRKB, INO80C, INO80E, MCRS1, INO80B, ACTR8, ACTR5, INO80, RUVBL2, RUVBL1 [CORUM, Compleat; PMID 16230350]
39. NuA4/Tip60-HAT complex: YEATS4, ACTL6A, MORF4L2, KAT5, EP400, BRD8, EPC1, MEAF6, DMAP1, MRGBP, ING3, MORF4L1, RUVBL2, RUVBL1, TRRAP [CORUM, Compleat; PMID 12963728]
40. SRCAP: ZNHIT1, YEATS4, ACTL6A, VPS72, SRCAP, ACTR6, DMAP1, RUVBL2, RUVBL1 [Compleat, ComplexPortal; PMID 15647280, 17101442, 25176633, 14755292, 16634648; PDB:2xsz]
41. PBAF complex (Polybromo- and BAF containing complex): ACTL6A, SMARCA4, SMARCB1, ARID2, PBRM1, SMARCC2, SMARCC1, SMARCD2, SMARCE1, SMARCD1 [CORUM, Compleat; PMID 11780067]
42. SWI-SNF chromatin remodeling-related-BRCA1 complex: ARID1A, ACTL6A, BRCA1, SMARCA2, SMARCA4, SMARCB1, ARID1B, SMARCC2, SMARCC1, SMARCD2, SMARCE1 [Compleat; PMID 10943845]
43. NuA4/Tip60-HAT complex: YEATS4, ACTL6A, MORF4L2, VPS72, KAT5, EP400, BRD8, EPC1, MEAF6, DMAP1, MRGBP, ING3, MORF4L1, RUVBL2, RUVBL1, TRRAP [CORUM, Compleat; PMID 15647280]
44. RNA polymerase II complex, chromatin structure modifying: ACTL6A, CCNC, CDK8, SMARCB1, MED21, SMARCD3, SMARCC2, SMARCC1, SMARCD2, SMARCE1, SMARCD1 [Compleat; PMID 9710619]
45. SWI/SNF-B: ACTL6A, SMARCA4, SMARCB1, ARID2, SMARCD3, PBRM1, SMARCC2, SMARCC1, SMARCD2, SMARCE1, SMARCD1 [Compleat; PMID 8208605, 8804307, 9845365, 7801128, 8895581, 9435219]
46. PBAF complex (Polybromo- and BAF containing complex): ACTL6A, SMARCA4, SMARCB1, ARID2, PBRM1, SMARCC2, SMARCC1, SMARCE1, SMARCD1 [CORUM, Compleat; PMID 15985610, 11780067, 8895581]
47. SWI/SNF: ARID1A, ACTL6A, SMARCA2, SMARCA4, SMARCB1, SS18, ARID1B, SMARCC2, SMARCC1, SMARCE1, SMARCD1 [Compleat; PMID 8223438, 9845365, 8804307, 8232556, 7801128, 9435219, 11734557]
48. SWI/SNF-A: ARID1A, ACTL6A, SMARCA2, SMARCA4, SMARCB1, SMARCD3, SMARCC2, SMARCC1, SMARCD2, SMARCE1, SMARCD1 [Compleat; PMID 8223438, 8208605, 8804307, 9845365, 7801128, 11073988, 9435219]
49. SWI/SNF complex: ARID1A, NCR1, ACTL6B, ACTL6A, RB1, SMARCA2, SMARCA4, SMARCB1, SMARCD3, ARID1B, SMARCC2, SMARCC1, SMARCD2, SMARCE1, SMARCD1 [Compleat; PMID 11078522, 19149898, 8804307, 14701856, 10943845, 11734557]
50. INO80 complex: ACTL6A, TFPT, YY1, INO80D, NFRKB, INO80C, INO80E, MCRS1, INO80B, ACTR8, ACTR5, INO80, RUVBL2, RUVBL1, UCHL5 [ComplexPortal, SIGNOR; PMID 26340092, 21303910, 25407439, 20971067, 23979016, 14755292, 27641337, 27257055, 24792115, 25016522; PDB:2xsz, PDB:4uf5, PDB:4wlp]
51. HT_DM_Cluster2: ARID1A, DVL1, DVL2, MED7, MED14, TBL1X, MED24, MED6, ACTL6B, SEC24A, SEC24B, ACTL6A, CTRB1, CTRL, CDK8, SMARCA2, SMARCA4, GPS2, MDC1, USP10, R3HDM1, SEC23A, SEC23B, MED22, CPSF6, CTRB2, MED27, SMARCD3, PAXIP1, MED13L, LARP4, MED25, PTOV1, MED12L, CPSF7, ARID1B, SMARCC2, LARP4B, SMARCC1, SMARCD2, KHSRP, DVL3, MED12, FUBP1, MED8, SMARCD1, MED30, FUBP3, MED15, TBL1Y, PAGR1, MED10, MED18, MCRIP2, CDK19, GTPBP2, TBL1XR1, MED20, MED4, MED17, MED29, MED11, ARPP21, MED13, MED23, R3HDM2, MED16, MED31 [Compleat; PMID 22036573]